Organism: Homo sapiens
Source: scConnect, family

Members (3):
1. MPC1, MPC1L, MPC2

Category: SLC54 Mitochondrial pyruvate carriers